Ganglioside GP1c(d20:1(4E))
===========================

SwissLipids class SLM:000758566.
Synonyms: N-acetyl-alpha-neuraminosyl-(2->8)-N-acetyl-alpha-neuraminosyl-(2->3)-beta-D-galactosyl-(1->3)-N-acetyl-beta-D-galactosaminyl-(1->4)-[N-acetyl-alpha-neuraminosyl-(2->8)-N-acetyl-alpha-neuraminosyl-(2->8)-N-acetyl-alpha-neuraminosyl-(2->3)]-beta-D-galactosyl-(1->4)-beta-D-glucosyl-(1<->1')-ceramide(d20:1(4E))(5-)
Parent class: Ganglioside GP1c
Formula: C102H163N7O63R
SMILES: [C@]1(O[C@]([C@@H]([C@H](C1)O)NC(C)=O)([C@@H]([C@H](O[C@]2(O[C@]([C@@H]([C@H](C2)O)NC(C)=O)([C@@H]([C@@H](CO)O)O)[H])C(=O)[O-])CO)O)[H])(O[C@H]3[C@H]([C@H](O[C@H]([C@@H]3O)O[C@@H]4[C@H]([C@H](O[C@@H]5[C@H](O[C@]6(O[C@]([C@@H]([C@H](C6)O)NC(C)=O)([C@@H]([C@H](O[C@]7(O[C@]([C@@H]([C@H](C7)O)NC(C)=O)([C@@H]([C@@H](CO)O[C@]8(O[C@]([C@@H]([C@H](C8)O)NC(C)=O)([C@@H]([C@@H](CO)O)O)[H])C(=O)[O-])O)[H])C(=O)[O-])CO)O)[H])C([O-])=O)[C@H]([C@H](O[C@@H]9[C@H](O[C@@H](OC[C@@H]([C@@H](/C=C/CCCCCCCCCCCCCCC)O)NC(=O)*)[C@@H]([C@H]9O)O)CO)O[C@@H]5CO)O)O[C@H](CO)[C@@H]4O)NC(C)=O)CO)O)C([O-])=O
ChEBI: CHEBI:141696
Lipid structures in the class: 85